Organism: Ectopseudomonas mendocina (strain ymp) (Pseudomonas mendocina)

Member: Phosphatidylglycerol--prolipoprotein diacylglyceryl transferase, gene lgt (Pmen_4214), UniProt A4Y045, EC 2.5.1.145
  L-cysteinyl-[prolipoprotein] + a 1,2-diacyl-sn-glycero-3-phospho-(1'-sn-glycerol) = an S-1,2-diacyl-sn-glyceryl-L-cysteinyl-[prolipoprotein] + sn-glycerol 1-phosphate + H(+) [RHEA:56712]
  Location: Cell inner membrane; Multi-pass membrane protein
  Function: Catalyzes the transfer of the diacylglyceryl group from phosphatidylglycerol to the sulfhydryl group of the N-terminal cysteine of a prolipoprotein, the first step in the formation of mature lipoproteins.
  Evidence for the pathway: by sequence model

Pathway: lipoprotein biosynthesis (diacylglyceryl transfer) (protein modification) in Ectopseudomonas mendocina (strain ymp) (Pseudomonas mendocina).
